Organism: Homo sapiens

Components:
TIPIN (TIMELESS-interacting protein, UniProt Q9BVW5)
TIMELESS (Protein timeless homolog, UniProt Q9UNS1)

Reactome: R-HSA-5684985
Evidence: physical interaction evidence used in manual assertion (ECO:0000353); intact:EBI-36945873
References: PMID 36151374, PMID 32705708

Complex: Replication fork protection complex
Complex Portal accession: CPX-2526
Also called: Timeless-Tipin complex

Required for chromosome segregation during meiosis and DNA damage repair. Acts at the intra-S-phase checkpoint pathway to stabilize stalled replication forks by maintaining the replisome at the arrested sites. Coordinates leading and lagging strand synthesis and moves with the replication fork, transfering cohesin from the front of the fork to the newly synthesized DNA. The complex is involved in replication through difficult secondary structures such as G-quadruplexes by recruiting the DDX11 helicase (Q96FC9). It is recruited by PARP1 (P09874) to DNA damage to promote homologous recombination

Gene Ontology: replication fork protection complex (GO:0031298); nucleus (GO:0005634); mitotic intra-S DNA damage checkpoint signaling (GO:0031573); nuclear replication fork (GO:0043596); replication fork processing (GO:0031297); G-quadruplex unwinding activity (GO:0160225)